Pathway figure: Hippo signaling pathway in Drosophila and mammals
Paper: The Hippo Pathway: Immunity and Cancer. Zaid Taha, et al. Cancers (Basel). 2018 Apr;10(4):94. PMC5923349, F1
Possible Homo sapiens genes, matched automatically to the figure's text: SAV1, MST1, LATS1, LATS2

Caption: Overview of the Hippo signaling pathway in Drosophila (A) and mammals (B). Hippo signaling is initiated by a variety of upstream stimuli. Activation of Hippo (MST1/2) leads to subsequent phosphorylation of Warts (LATS1/2). Warts negatively regulates the Hippo pathway effector Yorkie (YAP/TAZ). Unphosphorylated Yorkie translocates into the nucleus where it interacts with its Scalloped (TEAD) transcription factors to upregulate the transcription of a variety of genes. In contrast, phosphorylation of Yorkie by Wts lead to its cytoplasmic sequestration by 14-3-3 proteins and degradation.
